(2S,3E)-2-amino-4-methoxy-but-3-enoate biosynthesis (MetaCyc pathway; reactions matched in BKMS-react)

1. ATP + L-glutamate = diphosphate + (L-glutamyl)adenylate
   enzyme: L-glutamate---[L-glutamyl-carrier protein] ligase (EC 6.2.1.68); no enzyme assigned
   note: natural substrates
   ids: MetaCyc RXN-18804; BRENDA BR53256
2. (L-glutamyl)adenylate + ambE non-ribosomal peptide synthase = L-glutamyl-[ambE non-ribosomal peptide synthase] + AMP + H+
   enzyme: no enzyme assigned
   note: natural substrates, generic, protein
   ids: MetaCyc RXN-19484
3. L-alanyl-[AmbB non-ribosomal peptide synthase] + L-glutamyl-[ambE non-ribosomal peptide synthase] = L-alanyl-L-glutamyl-[AmbE non-ribosomal peptide synthase] + AmbB non-ribosomal peptide synthase + H+
   enzyme:  (EC 2.3.1)
   note: natural substrates, generic, protein
   ids: MetaCyc RXN-18805
4. L-alanyl-[AmbE non-ribosomal peptide synthase] + L-alanyl-L-glutamyl-[AmbE non-ribosomal peptide synthase] = L-alanyl-L-glutamyl-L-alanyl--[AmbE non-ribosomal peptide synthase] + ambE non-ribosomal peptide synthase + H+
   enzyme:  (EC 2.3.1)
   note: natural substrates, generic, protein
   ids: MetaCyc RXN-18807
5. (L-alanyl)adenylate + AmbB non-ribosomal peptide synthase = L-alanyl-[AmbB non-ribosomal peptide synthase] + AMP + H+
   enzyme: no enzyme assigned
   note: natural substrates, generic, protein
   ids: MetaCyc RXN-18803
6. L-alanyl-L-glutamyl-L-alanyl--[AmbE non-ribosomal peptide synthase] = L-alanyl-(2S,3E)-amino-4-methoxy-but-3-enoyl-L-alanyl-[AmbE non-ribosomal peptide synthase]
   enzyme: no enzyme assigned
   note: natural substrates, generic, protein
   ids: MetaCyc RXN-18808
7. L-alanyl-[AmbB non-ribosomal peptide synthase] + ambE non-ribosomal peptide synthase = L-alanyl-[AmbE non-ribosomal peptide synthase] + AmbB non-ribosomal peptide synthase
   enzyme:  (EC 2.3.1)
   note: natural substrates, generic, protein
   ids: MetaCyc RXN-19486
8. L-alanyl-(2S,3E)-amino-4-methoxy-but-3-enoyl-L-alanyl-[AmbE non-ribosomal peptide synthase] + H2O = L-alanyl-(2S,3E)-amino-4-methoxy-but-3-enoyl-L-alanine + ambE non-ribosomal peptide synthase + H+
   enzyme: no enzyme assigned
   note: natural substrates, generic, protein
   ids: MetaCyc RXN-18809
9. L-alanyl-(2S,3E)-amino-4-methoxy-but-3-enoyl-L-alanine + H2O = (2S,3E)-2-amino-4-methoxy-but-3-enoate + L-alanine
   enzyme: no enzyme assigned
   note: natural substrates
   ids: MetaCyc RXN-18810
10. ATP + L-alanine = diphosphate + (L-alanyl)adenylate
   enzyme: L-alanine---[L-alanyl-carrier protein] ligase (EC 6.2.1.67); no enzyme assigned
   note: natural substrates
   ids: MetaCyc RXN-17190; BRENDA BR53253
Gene names in square brackets are Swiss-Prot proteins with that EC number.